MGLL: pathway-derived functional interactions
Reactome functional interaction network. Organism: Homo sapiens.

- MGLL is acted on by [expression control] NFKB1.